Organism: Anaerocellum thermophilum DSM 6725
Source: RegPrecise 3
Regulator type: RNA regulatory element
Size: 4 genes in 1 operons
Method: comparative genomics reconstruction; positions are relative to the first gene's start codon

Regulated operons:
Operon ribD-ribE-ribBA-ribH
  Element: GTCCATCCTTCGGGG... at -252 (score 114.5)
  ribD (Athe_0564): Diaminohydroxyphosphoribosylaminopyrimidine deaminase (EC 3.5.4.26) / 5-amino-6-(5-phosphoribosylamino)uracil reductase (EC 1.1.1.193)
  ribE (Athe_0563): Riboflavin synthase alpha chain (EC 2.5.1.9)
  ribBA (Athe_0562): 3,4-dihydroxy-2-butanone 4-phosphate synthase / GTP cyclohydrolase II (EC 3.5.4.25)
  ribH (Athe_0561): 6,7-dimethyl-8-ribityllumazine synthase (EC 2.5.1.9)

Regulon: FMN regulon
Biological process: Riboflavin biosynthesis
Effector: Flavin mononucleotide
Regulator family: RF00050
Regulog: FMN - Thermoanaerobacterales
